Possible Homo sapiens genes, matched automatically to the figure's text: PRKAA1, PRKAA2, PRKAB1, PRKAB2, PRKAG1, PRKAG2, PRKAG3, PIK3CA, PIK3CB, PIK3CD, PIK3CG, PIK3R3, PIK3R4, PIK3R5, PIK3R6, PIK3R1, PIK3R2, AKT1, AKT2, AKT3, NOTCH1, NOTCH2, NOTCH3, NOTCH4, NFKB1, JAK1, JAK2, JAK3, TYK2, SOAT1, STAT1, STAT2, STAT3, STAT4, STAT6, STAT5A, STAT5B

Caption: Microglial activation in neurodegeneration and neuroprotection. The diagram showcases the dual functions of microglia through M1 and M2 phenotypes. The M1 microglial phenotype promotes neuroinflammation through the secretion of pro-inflammatory factors, leading to neuronal damage. The related pathways involved in this process encompass Toll-like Receptors (TLRs), Nuclear Factor-kappa B (NF-κB), and the Janus Kinase/Signal Transducers and Activators of Transcription (JAK/STAT) pathway. On the other hand, the M2 phenotype of microglia secretes anti-inflammatory factors, thereby providing neuroprotective effects. This aspect is mediated through various signaling pathways including Adenosine Monophosphate-Activated Protein Kinase (AMPK), Phosphatidylinositol 3-Kinase/Protein Kinase B (PI3K/AKT), Peroxisome Proliferator-Activated Receptor Gamma (PPAR-γ), and the Notch pathway. Thus, the diagram delineates the dual role of microglia in neuronal health and disease, underlining the critical balance between the M1 and M2 states.
Paper: Microglia in Alzheimer’s disease: pathogenesis, mechanisms, and therapeutic potentials. Jifei Miao, et al. Front Aging Neurosci. 2023;15:1201982. PMC10309009, F1
Pathway figure: Microglia in Alzheimer’s disease: pathogenesis, mechanisms, and therapeutic potentials
